styrene glycol
organism not stated, Comparative Toxicogenomics Database, MeSH C031474

Interactions in context:
- EPHX1 protein results in increased chemical synthesis of styrene glycol (PMID 22386858)
